Bibliometric data were retrieved from the PubMed database (2015–2025) using the queries “synthetic antimicrobial peptides AND antibiofilm” and “engineered antimicrobial peptides AND antibiofilm”
Functional Peptides: Comparing Synthetic and Sequence-Engineered Antibiofilm Pharmaceutics. Bilal Aslam, et al. Pharmaceutics. 2026 Apr;18(4). PMC13118460, F2

Bibliometric data were retrieved from the PubMed database (2015–2025) using the queries “synthetic antimicrobial peptides AND antibiofilm” and “engineered antimicrobial peptides AND antibiofilm”. Keyword co-occurrence networks were generated and visualized. (a) Synthetic antimicrobial peptides emphasize biofilm inhibition and mechanistic antibacterial pathways; (b) engineered antimicrobial peptides encompass translational aspects including biomaterials, drug delivery, and implant- and wound-associated infection control
